Oxymatrine alleviates pulmonary fibrosis by upregulating APE1, activating the PINK1/Parkin pathway and promoting mitochondrial autophagy
Oxymatrine attenuates pulmonary fibrosis via APE1-mediated regulation of the PINK1/Parkin pathway. Wenya Xu, et al. Mol Med Rep. 2025 Oct;32(4). PMC12311560, F6

Mechanism by which oxymatrine alleviates pulmonary fibrosis by upregulating APE1, activating the PINK1/Parkin pathway and promoting mitochondrial autophagy. The mechanism diagram was self-designed by the authors using Figdraw (https://www.figdraw.com/). α-SMA, α-smooth muscle actin; COL1a1, collagen type I α 1; APE1, apurinic/apyrimidinic endonuclease-1; PINK1, PTEN-induced kinase 1
